Proposed mechanism for RES induced apoptosis in LNCaP and PC-3 human prostate tumour cells
Non-genomic action of resveratrol on androgen and oestrogen receptors in prostate cancer: modulation of the phosphoinositide 3-kinase pathway. D A Benitez, et al. Br J Cancer. 2007 May 21;96(10):1595-1604. PMC2359939, F9

Proposed mechanism for RES induced apoptosis in LNCaP and PC-3 human prostate tumour cells. Concentrations of RES that induces apoptosis (RES>50 μM) inhibits the AR- and ERα-dependent PI3K activity in LNCaP and PC-3 cells, respectively. RES-dependent PI3K inhibition results in lower levels of pPKB/AKT and in a decrease in its activity. Downstream PKB/AKT, hypophosphorylated GSK-3 would contribute to decreased cyclin D1 levels. Alteration of these pathways by RES would inhibit proliferation and increase apoptosis in an AR- or ERα-dependent manner. Filled lines represent signal transduction in absence of RES, whereas dotted lines stand for the effects of RES on the same signalling events.

Text mining of the figure suggests these Homo sapiens genes: AR, CCND1, ELL
